Regulator: TRIM32 (tripartite motif containing 32)
Species: Homo sapiens
Database: CollecTRI2
Regulator class: transcription cofactor
Content: signed links from curated resources and from text mining of abstracts (ExTRI2); counts in brackets are statements of an increase or a decrease

Activated targets (25):
- AXIN2 (axin 2): ExTRI2; PMID 30079558
- BAX (BCL2 associated X, apoptosis regulator): ExTRI2 (2 up, 0 down); PMID 31410708, 30378152
- BCL2 (BCL2 apoptosis regulator): ExTRI2 (2 up, 1 down); PMID 30464531, 31410708, 30378152
- BIRC2 (baculoviral IAP repeat containing 2): ExTRI2; PMID 29721043
- BIRC3 (baculoviral IAP repeat containing 3): ExTRI2; PMID 29721043
- CASP3 (caspase 3): ExTRI2 (2 up, 0 down); PMID 33694017, 30378152
- CCL20 (C-C motif chemokine ligand 20): ExTRI2 (2 up, 0 down); PMID 20054338
- CCND1 (cyclin D1): ExTRI2; PMID 30079558
- CTNNB1 (catenin beta 1): ExTRI2; PMID 30079558
- FLG (filaggrin): ExTRI2; PMID 27720760
- IFNB1 (interferon beta 1): ExTRI2 (5 up, 0 down); PMID 22745133, 28954259
- INPP5A (inositol polyphosphate-5-phosphatase A): ExTRI2; PMID 34421574
- IRF3 (interferon regulatory factor 3): ExTRI2; PMID 28954259
- JUN (Jun proto-oncogene, AP-1 transcription factor subunit): GOA
- MMP2 (matrix metallopeptidase 2): ExTRI2; PMID 30378152
- MMP7 (matrix metallopeptidase 7): ExTRI2; PMID 30079558
- MMP9 (matrix metallopeptidase 9): ExTRI2; PMID 30378152
- NOS2 (nitric oxide synthase 2): ExTRI2; PMID 37415157
- RARA (retinoic acid receptor alpha): ExTRI2; PMID 22182411
- RELA (RELA proto-oncogene, NF-kB subunit): ExTRI2; PMID 29721043
- RPS6KB1 (ribosomal protein S6 kinase B1): ExTRI2; PMID 34921503
- SNCA (synuclein alpha): ExTRI2; PMID 27339877
- TCF7 (transcription factor 7): ExTRI2; PMID 30079558
- TP73 (tumor protein p73): ExTRI2; PMID 28933219
- ULK1 (unc-51 like autophagy activating kinase 1): ExTRI2; PMID 31234693

Repressed targets (29):
- AKT1 (AKT serine/threonine kinase 1): ExTRI2 (1 up, 1 down); PMID 32051827, 33694017
- CCL2 (C-C motif chemokine ligand 2): ExTRI2; PMID 37415157
- CCL5 (C-C motif chemokine ligand 5): ExTRI2; PMID 37415157
- CCL7 (C-C motif chemokine ligand 7): ExTRI2; PMID 37415157
- CDKN1A (cyclin dependent kinase inhibitor 1A): ExTRI2 (0 up, 2 down); PMID 29721043
- CDYL (chromodomain Y like): ExTRI2; PMID 34888944
- CXCL3 (C-X-C motif chemokine ligand 3): ExTRI2; PMID 37415157
- DCTN6 (dynactin subunit 6): ExTRI2 (0 up, 2 down); PMID 29721043
- DES (desmin): ExTRI2 (1 up, 2 down); PMID 28096335, 22908310
- DTNBP1 (dystrobrevin binding protein 1): ExTRI2 (0 up, 2 down); PMID 19349376, 28465353
- FBP2 (fructose-bisphosphatase 2): ExTRI2; PMID 37640002
- HK2 (hexokinase 2): ExTRI2; PMID 32051827
- MTOR (mechanistic target of rapamycin kinase): ExTRI2 (1 up, 1 down); PMID 34921503, 36040726
- MYC (MYC proto-oncogene, bHLH transcription factor): ExTRI2; PMID 20922462
- MYOCD (myocardin): ExTRI2; PMID 33694017
- NEK7 (NIMA related kinase 7): ExTRI2; PMID 38030945
- NFE2L2 (NFE2 like bZIP transcription factor 2): ExTRI2; PMID 34783942
- PIAS4 (protein inhibitor of activated STAT 4): ExTRI2 (0 up, 2 down); PMID 25701873, 22505452, 27295345
- POU5F1 (POU class 5 homeobox 1): ExTRI2; PMID 26307407
- PRKCZ (protein kinase C zeta): ExTRI2; PMID 33096083
- SGCA (sarcoglycan alpha): ExTRI2; PMID 33296226
- SIRT4 (sirtuin 4): ExTRI2; PMID 36371321
- SLC2A1 (solute carrier family 2 member 1): ExTRI2; PMID 32051827
- SPP1 (secreted phosphoprotein 1): ExTRI2; PMID 33694017
- STAT3 (signal transducer and activator of transcription 3): ExTRI2 (1 up, 1 down); PMID 37734566, 35091679
- TAGLN (transgelin): ExTRI2; PMID 33694017
- TP53 (tumor protein p53): ExTRI2 (0 up, 4 down); PMID 27308422, 25146927
- TRIM63 (tripartite motif containing 63): ExTRI2; PMID 31123703
- XIAP (X-linked inhibitor of apoptosis): ExTRI2 (0 up, 3 down); PMID 32918979, 21628460, 28465353

Targets with no sign in the literature, given a positive sign by the database's default rules (8):
- ABI2 (abl interactor 2): ExTRI2; PMID 20009572
- ARID1A (AT-rich interaction domain 1A): ExTRI2; PMID 31914402
- ASTN2 (astrotactin 2): ExTRI2; PMID 25351777
- MYCN (MYCN proto-oncogene, bHLH transcription factor): ExTRI2; PMID 27295345
- MYH14 (myosin heavy chain 14): ExTRI2; PMID 16243356
- NDRG2 (NDRG family member 2): ExTRI2; PMID 25701873
- OTULIN (OTU deubiquitinase with linear linkage specificity): ExTRI2; PMID 31504727
- SQSTM1 (sequestosome 1): ExTRI2; PMID 31685529
